Filipin
Mus musculus, Comparative Toxicogenomics Database, MeSH D005372

Filipin results in decreased expression of protein alternative form:
- Prnp (PMID 11994310)

Filipin results in increased secretion of protein:
- Prnp (PMID 11994310)

Interactions in context:
- Filipin inhibits the reaction [Homocysteine affects the localization of CYBB protein] (PMID 20036696)
- Filipin inhibits the reaction [Homocysteine results in increased expression of DES mRNA] (PMID 20036696)
- Filipin inhibits the reaction [Homocysteine results in increased expression of DES protein] (PMID 20036696)
- Filipin inhibits the reaction [2-chloroethyl ethyl sulfide results in increased expression of HSPB1 protein] (PMID 21457723)
- Filipin inhibits the reaction [Homocysteine affects the localization of NCF1 protein] (PMID 20036696)
- Filipin inhibits the reaction [Homocysteine results in decreased expression of NPHS1 mRNA] (PMID 20036696)
- Filipin inhibits the reaction [Homocysteine results in decreased expression of NPHS1 protein] (PMID 20036696)
- Filipin inhibits the reaction [Homocysteine results in decreased expression of NPHS2 mRNA] (PMID 20036696)
- Filipin inhibits the reaction [Homocysteine results in decreased expression of NPHS2 protein] (PMID 20036696)
- [Copper co-treated with Filipin] results in increased cleavage of PRNP protein (PMID 19597535)
- Filipin inhibits the reaction [Copper Sulfate results in increased uptake of and affects the localization of PRNP protein] (PMID 11994310)

Effects on cell and tissue processes:
- Filipin inhibits the reaction [Ouabain results in decreased glycolytic process], in Breast, Tumor Cells, Cultured (PMID 6219995)
